Caption: Genes mapped to the canonical neuropathic pain signaling pathway by IPA. Red, increased methylation; green, decreased methylation (for interpretation of the references to color in the figure legend, please refer to the online version of this article)
Paper: Epigenetic alterations in TRAMP mice: epigenome DNA methylation profiling using MeDIP-seq. Wenji Li, et al. Cell Biosci. 2018;8:3. PMC5767006, Fig. 7
Pathway figure: Canonical neuropathic pain signaling pathway
